paromamine/lividamine 6'-oxidase
KEGG ortholog K20577
Symbol: aprQ
EC: 1.1.3.43, 1.1.3.-

Reactions catalysed:
* Paromamine + Oxygen <=> 6'-Dehydro-6'-oxoparomamine + Hydrogen peroxide (R08896)
* Lividamine + Oxygen <=> 6'-Oxolividamine + Hydrogen peroxide (R11273)

Pathways:
* Neomycin, kanamycin and gentamicin biosynthesis (map00524)
* Biosynthesis of secondary metabolites (map01110)

Functional classification:
* Enzymes > 1. Oxidoreductases > 1.1  Acting on the CH-OH group of donors > 1.1.3  With oxygen as acceptor > 1.1.3.43  paromamine 6'-oxidase

Cross-references:
* COG: COG2303

References:
* Lv M et al. Characterization of a C3 Deoxygenation Pathway Reveals a Key Branch Point in Aminoglycoside Biosynthesis. J Am Chem Soc 138:6427-35 (2016) PMID:27120352
